Caption: Preparation of a Morpholino Pyrimidine Salt.
Paper: Recent Syntheses of PI3K/Akt/mTOR Signaling Pathway Inhibitors. Mark E. Welker, et al. Bioorg Med Chem. ;21(14):4063-4091. PMC3711139, Figure 20
Pathway figure: Preparation of a Morpholino Pyrimidine Salt
